EC 2.3.1.233: 1,3,6,8-tetrahydroxynaphthalene synthase (BRENDA)
Reaction: 5 malonyl-CoA = 1,3,6,8-Tetrahydroxynaphthalene + 5 CoA + 5 CO2 + H2O
Class: Transferases > Acyltransferases > Transferring groups other than aminoacyl groups
Synonyms: 1,3,6,8-tetrahydroxynaphthalene synthase, PhlD, PKS, PKS III, PKS1, RppA, SCO1206, THN synthase, THNS, type III polyketide synthase
MetaCyc pathways: flaviolin dimer and mompain biosynthesis

Protein in Streptomyces griseus: studied in [Funa 2002a, Funa 2002b, Li 2007]
Natural substrates and products in Streptomyces griseus: 5 malonyl-CoA -> 1,3,6,8-tetrahydroxynaphthalene + 5 CoA + 5 CO2 + H2O [Funa 2002a, Funa 2002b, Li 2007]
Substrates and products in Streptomyces griseus: hexanoyl-CoA -> 4-hydroxy-6-pentyl-2-pyrone + 4-hydroxy-6-(2'-oxoheptyl)-2-pyrone + CoA + CO2 + H2O [Funa 2002a]; phenylacetyl-CoA -> 6-benzyl-4-hydroxy-2-pyrone + 4-hydroxy-6-(2'-oxo-3'-phenylpropyl)-2-pyrone + CoA + CO2 + H2O [Funa 2002a]; acetoacetyl-CoA -> 4-hydroxy-6-methyl-2-pyrone + CoA + CO2 + H2O (100% activity) [Funa 2002b]; acetoacetyl-CoA + methylmalonyl-CoA -> 3,6-dimethyl-4-hydroxy-2-pyrone + CoA + CO2 + H2O [Funa 2002b]; butyryl-CoA -> 4-hydroxy-6-propyl-2-pyrone + 4-hydroxy-6-(2'-oxopentyl)-2-pyrone + 1,3,6,8-tetrahydroxynaphthalene + CoA + CO2 + H2O (21% activity compared to acetoacetyl-CoA) [Funa 2002b]; hexanoyl-CoA -> 4-hydroxy-6-pentyl-2-pyrone + 4-hydroxy-6-(2'-oxoheptyl)-2-pyrone + CoA + CO2 + H2O (43% activity compared to acetoacetyl-CoA) [Funa 2002b]; isobutyryl-CoA -> 4-hydroxy-6-isopropyl-2-pyrone + 4-hydroxy-6-(3'-methyl-2'-oxopropyl)-2-pyrone + CoA + CO2 + H2O (7% activity compared to acetoacetyl-CoA) [Funa 2002b]; isovaleryl-CoA -> 4-hydroxy-6-isobutyl-2-pyrone + 4-hydroxy-6-(4'-methyl-2'-oxopentyl)-2-pyrone + CoA + CO2 + H2O (13% activity compared to acetoacetyl-CoA) [Funa 2002b]; less than 1% activity with acetyl-CoA, decanoyl-CoA, benzoyl-CoA, phenylacetyl-CoA, crotonoyl-CoA, and tiglyl-CoA [Funa 2002b]; octanoyl-CoA -> 6-heptyl-4-hydroxy-2-pyrone + 4-hydroxy-6-(2'-oxononyl)-2-pyrone + 4-hydroxy-6-(2',4',6'-trioxotridecyl)-2-pyrone + CoA + CO2 + H2O (6% activity compared to acetoacetyl-CoA) [Funa 2002b]; octanoyl-CoA + malonyl-CoA -> 4-hydroxy-6-(2',4',6'-trioxotridecyl)-2-pyrone + CoA + CO2 + H2O [Funa 2002b]; acetoacetyl-CoA -> 4-hydroxy-6-methyl-2-pyrone + CoA + CO2 + H2O [Li 2007]; acetyl-CoA -> ? + CoA + CO2 + H2O [Li 2007]; benzoyl-CoA -> ? + CoA + CO2 + H2O [Li 2007]; hexanoyl-CoA -> ? + CoA + CO2 + H2O [Li 2007]
KM in Streptomyces griseus: 0.0087 mM for hexanoyl-CoA (mutant enzyme A350I, at pH 7.5 and 30°C) [Funa 2002a]; 0.0132 mM for hexanoyl-CoA (wild type enzyme, at pH 7.5 and 30°C) [Funa 2002a]; 0.0143 mM for hexanoyl-CoA (mutant enzyme Y224L, at pH 7.5 and 30°C) [Funa 2002a]; 0.0157 mM for hexanoyl-CoA (mutant enzyme A350S, at pH 7.5 and 30°C) [Funa 2002a]; 0.0508 mM for hexanoyl-CoA (mutant enzyme Y224G, at pH 7.5 and 30°C) [Funa 2002a]; 0.93 mM for malonyl-CoA (in 100 mM Tris-HCl (pH 7.5), 1 mM EDTA, 1 mM 2-mercaptoethanol, at 30°C) [Funa 2002b]; 0.0011 mM for malonyl-CoA (wild type enzyme, at pH 7.4 and 30°C) [Li 2007]; 0.0111 mM for malonyl-CoA (mutant enzyme Y224L, at pH 7.4 and 30°C) [Li 2007]
kcat in Streptomyces griseus: 0.6 s-1 for hexanoyl-CoA (wild type enzyme, at pH 7.5 and 30°C) [Funa 2002a]; 0.65 s-1 for hexanoyl-CoA (mutant enzyme Y224G, at pH 7.5 and 30°C) [Funa 2002a]; 1.45 s-1 for hexanoyl-CoA (mutant enzyme Y224L, at pH 7.5 and 30°C) [Funa 2002a]; 2.07 s-1 for hexanoyl-CoA (mutant enzyme A350I, at pH 7.5 and 30°C) [Funa 2002a]; 9 s-1 for hexanoyl-CoA (mutant enzyme A350S, at pH 7.5 and 30°C) [Funa 2002a]; 0.013 s-1 for malonyl-CoA (in 100 mM Tris-HCl (pH 7.5), 1 mM EDTA, 1 mM 2-mercaptoethanol, at 30°C) [Funa 2002b]; 0.0003 s-1 for malonyl-CoA (mutant enzyme Y224L, at pH 7.4 and 30°C) [Li 2007]; 0.005 s-1 for malonyl-CoA (wild type enzyme, at pH 7.4 and 30°C) [Li 2007]
kcat/KM in Streptomyces griseus: 12.85 mM-1 s-1 for hexanoyl-CoA (mutant enzyme Y224G, at pH 7.5 and 30°C) [Funa 2002a]; 45.41 mM-1 s-1 for hexanoyl-CoA (wild type enzyme, at pH 7.5 and 30°C) [Funa 2002a]; 101.7 mM-1 s-1 for hexanoyl-CoA (mutant enzyme Y224L, at pH 7.5 and 30°C) [Funa 2002a]; 238.9 mM-1 s-1 for hexanoyl-CoA (mutant enzyme A350I, at pH 7.5 and 30°C) [Funa 2002a]; 574.7 mM-1 s-1 for hexanoyl-CoA (mutant enzyme A350S, at pH 7.5 and 30°C) [Funa 2002a]; 0.298 mM-1 s-1 for malonyl-CoA (mutant enzyme Y224L, at pH 7.4 and 30°C) [Li 2007]; 44.58 mM-1 s-1 for malonyl-CoA (wild type enzyme, at pH 7.4 and 30°C) [Li 2007]
Function in Streptomyces griseus: metabolism (the enzyme catalyses the synthesis of 1,3,6,8-tetrahydroxynaphthalene which is the key intermediate of melanin biosynthesis) [Funa 2002a]
Variants in Streptomyces griseus: A305I (the mutant produces only a triketide pyrone from hexanoyl-CoA as starter substrate) [Funa 2002a]; A305S (the mutant produces a triketide and tetraketide pyrone from hexanoyl-CoA as starter substrate) [Funa 2002a]; C138A (the mutant loses the ability to decarboxylate malonyl-CoA) [Funa 2002a]; C138Q (the mutant loses the ability to decarboxylate malonyl-CoA) [Funa 2002a]; C138S (the mutation does not influence the decarboxylation of malonyl-CoA) [Funa 2002a]; F188A (inactive) [Funa 2002a]; F188S (inactive) [Funa 2002a]; F188Y (the mutant shows reduced catalytic efficiency with hexanoyl-CoA as substrate) [Funa 2002a]; H270A (inactive) [Funa 2002a]; H270N (the mutant produces triacetic acid lactone and flaviolin, an auto-oxidized product of 1,3,6,8-tetrahydroxynaphthalene, at a reduced rate) [Funa 2002a]; H270Q (the mutant retains high activity to catalyse polyketide formation, whereas the derailment products triacetic acid lactone and 6-acetonyl-4-hydroxy-2-pyrone (tetraketide lactone) are observed in increased amounts) [Funa 2002a]; N303D (inactive) [Funa 2002a]; N303H (inactive) [Funa 2002a]; N303Q (inactive) [Funa 2002a]; Y224F (the mutant is able to accept malonyl-CoA as a starter substrate) [Funa 2002a]; Y224G (the mutant shows reduced catalytic efficiency with hexanoyl-CoA as substrate) [Funa 2002a]; Y224L (the mutant shows increased catalytic efficiency with hexanoyl-CoA as substrate) [Funa 2002a]; Y224W (the mutant is able to accept malonyl-CoA as a starter substrate) [Funa 2002a]; Y224L (the mutant shows strongly reduced catalytic efficiency with malonyl-CoA compared to the wild type enzyme) [Li 2007]
Subunits in Streptomyces griseus: x * 40000, SDS-PAGE [Funa 2002a]
Molecular weight in Streptomyces griseus: 40000 Da (x * 40000, SDS-PAGE) [Funa 2002a]
pH optimum in Streptomyces griseus: 7.5 [Funa 2002b]
Temperature optimum in Streptomyces griseus: 30 °C [Funa 2002b]
Cloning in Streptomyces griseus: expressed in Escherichia coli BL21(DE3) cells [Funa 2002a, Funa 2002b]
Purification in Streptomyces griseus: His-binding resin column chromatography [Funa 2002a]; Ni-NTA column chromatography [Funa 2002b]
Names used in Streptomyces griseus: RppA [Funa 2002a, Funa 2002b, Li 2007]; type III polyketide synthase [Funa 2002b]; THN synthase [Li 2007]; THNS [Li 2007]

Protein in Streptomyces coelicolor: studied in [Austin 2004, Li 2007]; SCO1206 (Q9FCA7) [Izumikawa 2003]
Natural substrates and products in Streptomyces coelicolor: 5 malonyl-CoA -> 1,3,6,8-tetrahydroxynaphthalene + 5 CoA + 5 CO2 + H2O [Austin 2004, Li 2007, Izumikawa 2003]
Substrates and products in Streptomyces coelicolor: acetoacetyl-CoA + 2 malonyl-CoA -> 4-hydroxy-6-methyl-2-pyrone + CoA + CO2 + H2O [Li 2007]; acetyl-CoA + 2 malonyl-CoA -> ? + CoA + CO2 + H2O [Li 2007]; benzoyl-CoA + 2 malonyl-CoA -> 4-hydroxy-6-phenyl-2H-pyran-2-one + CoA + CO2 + H2O [Li 2007]; hexanoyl-CoA + 2 malonyl-CoA -> 4-hydroxy-6-pentyl-2H-pyran-2-one + CoA + CO2 + H2O [Li 2007]
KM in Streptomyces coelicolor: 0.0014 mM for malonyl-CoA (mutant enzyme C184S, in 100 mM Tris-HCl buffer (pH 7.5), at 22°C) [Austin 2004]; 0.0023 mM for malonyl-CoA (wild type enzyme, in 100 mM Tris-HCl buffer (pH 7.5), at 22°C) [Austin 2004]; 0.0085 mM for malonyl-CoA (mutant enzyme C171S, in 100 mM Tris-HCl buffer (pH 7.5), at 22°C) [Austin 2004]; 0.0039 mM for malonyl-CoA (wild type enzyme, at pH 7.4 and 30°C) [Li 2007]; 0.0095 mM for malonyl-CoA (mutant enzyme Y224F, at pH 7.4 and 30°C) [Li 2007]; 0.012 mM for malonyl-CoA (mutant enzyme Y224C, at pH 7.4 and 30°C) [Li 2007]; 0.0171 mM for malonyl-CoA (mutant enzyme Y224M, at pH 7.4 and 30°C) [Li 2007]; 0.0234 mM for malonyl-CoA (mutant enzyme Y224L, at pH 7.4 and 30°C) [Li 2007]; 0.00358 mM for malonyl-CoA (at pH 7.5 and 22°C) [Izumikawa 2003]
kcat in Streptomyces coelicolor: 45.7 s-1 for malonyl-CoA (wild type enzyme, in 100 mM Tris-HCl buffer (pH 7.5), at 22°C) [Austin 2004]; 46.5 s-1 for malonyl-CoA (mutant enzyme C171S, in 100 mM Tris-HCl buffer (pH 7.5), at 22°C) [Austin 2004]; 79.2 s-1 for malonyl-CoA (mutant enzyme C184S, in 100 mM Tris-HCl buffer (pH 7.5), at 22°C) [Austin 2004]; 0.002 s-1 for malonyl-CoA (mutant enzyme Y224M, at pH 7.4 and 30°C) [Li 2007]; 0.004 s-1 for malonyl-CoA (mutant enzyme Y224L, at pH 7.4 and 30°C) [Li 2007]; 0.005 s-1 for malonyl-CoA (mutant enzyme Y224C, at pH 7.4 and 30°C) [Li 2007]; 0.018 s-1 for malonyl-CoA (mutant enzyme Y224F, at pH 7.4 and 30°C) [Li 2007]; 0.022 s-1 for malonyl-CoA (wild type enzyme, at pH 7.4 and 30°C) [Li 2007]; 0.008 s-1 for malonyl-CoA (at pH 7.5 and 22°C) [Izumikawa 2003]
kcat/KM in Streptomyces coelicolor: 0.55 mM-1 s-1 for malonyl-CoA (mutant enzyme C171S, in 100 mM Tris-HCl buffer (pH 7.5), at 22°C) [Austin 2004]; 1.97 mM-1 s-1 for malonyl-CoA (wild type enzyme, in 100 mM Tris-HCl buffer (pH 7.5), at 22°C) [Austin 2004]; 5.53 mM-1 s-1 for malonyl-CoA (mutant enzyme C184S, in 100 mM Tris-HCl buffer (pH 7.5), at 22°C) [Austin 2004]; 0.133 mM-1 s-1 for malonyl-CoA (mutant enzyme Y224M, at pH 7.4 and 30°C) [Li 2007]; 0.175 mM-1 s-1 for malonyl-CoA (mutant enzyme Y224L, at pH 7.4 and 30°C) [Li 2007]; 0.396 mM-1 s-1 for malonyl-CoA (mutant enzyme Y224C, at pH 7.4 and 30°C) [Li 2007]; 1.93 mM-1 s-1 for malonyl-CoA (mutant enzyme Y224F, at pH 7.4 and 30°C) [Li 2007]; 5.74 mM-1 s-1 for malonyl-CoA (wild type enzyme, at pH 7.4 and 30°C) [Li 2007]
Variants in Streptomyces coelicolor: C106S (inactive) [Austin 2004]; C171S (the mutant shows about 4fold reduced catalytic efficiency compared to the wild type enzyme) [Austin 2004]; C184S (the mutant shows about 2.5fold increased catalytic efficiency compared to the wild type enzyme) [Austin 2004]; C138A (inactive with malonyl-CoA) [Li 2007]; C138S (inactive with malonyl-CoA) [Li 2007]; Y224A (the mutant shows 3% activity with malonyl-CoA compared to the wild type enzyme) [Li 2007]; Y224C (the mutant shows 50% activity with malonyl-CoA compared to the wild type enzyme) [Li 2007]; Y224F (the mutant shows 70% activity with malonyl-CoA compared to the wild type enzyme) [Li 2007]; Y224G (inactive with malonyl-CoA but capable of accepting acetoacetyl-CoA and acetyl-CoA) [Li 2007]; Y224H (inactive with malonyl-CoA but capable of accepting acetoacetyl-CoA and acetyl-CoA) [Li 2007]; Y224L (the mutant shows 65% activity with malonyl-CoA compared to the wild type enzyme) [Li 2007]; Y224M (the mutant shows 15% activity with malonyl-CoA compared to the wild type enzyme) [Li 2007]; Y224S (inactive with malonyl-CoA but capable of accepting acetoacetyl-CoA and acetyl-CoA) [Li 2007]
Subunits in Streptomyces coelicolor: x * 43000, SDS-PAGE [Li 2007, Izumikawa 2003]
Molecular weight in Streptomyces coelicolor: 43000 Da (x * 43000, SDS-PAGE) [Li 2007, Izumikawa 2003]
Crystal structure in Streptomyces coelicolor: hanging drop vapor diffusion method, using 14% (w/v) PEG 8000, 200 mM MgCl2, 100 mM Na-MOPSO buffer (pH 7.0), 5 mM dithiothreitol, and 3% (w/v) sucrose [Austin 2004]
Cloning in Streptomyces coelicolor: expressed in Escherichia coli BL21(DE3) cells [Austin 2004, Li 2007]; expressed in Escherichia coli BL21(DE3)pLysS cells [Izumikawa 2003]
Purification in Streptomyces coelicolor: nickel-nitrilotriacetic acid-agarose column chromatography [Li 2007]; Ni2+-affinity column chromatography [Izumikawa 2003]
Names used in Streptomyces coelicolor: 1,3,6,8-tetrahydroxynaphthalene synthase [Austin 2004, Izumikawa 2003]; PKS [Austin 2004, Izumikawa 2003]; THNS [Austin 2004, Li 2007, Izumikawa 2003]; type III polyketide synthase [Austin 2004, Izumikawa 2003]; RppA [Li 2007]; THN synthase [Li 2007]; SCO1206 (locus name) [Izumikawa 2003]

Protein in Streptomyces peucetius: studied in [Maharjan 2010]; rppA (B0FYK7) [Ghimire 2008]
Natural substrates and products in Streptomyces peucetius: malonyl-CoA -> 1,3,6,8-tetrahydroxynaphthalene + CoA + CO2 + H2O [Maharjan 2010]; 5 malonyl-CoA -> 1,3,6,8-tetrahydroxynaphthalene + 5 CoA + 5 CO2 + H2O [Ghimire 2008]
Subunits in Streptomyces peucetius: x * 58000, SDS-PAGE [Ghimire 2008]
Molecular weight in Streptomyces peucetius: 58000 Da (x * 58000, SDS-PAGE) [Ghimire 2008]
Cloning in Streptomyces peucetius: expressed in Streptomyces venezuelae strain YJ028 [Maharjan 2010]; expressed in Escherichia coli BL21(DE3)pLysS cells [Ghimire 2008]
Purification in Streptomyces peucetius: Co2+ affinity column chromatography [Ghimire 2008]
Names used in Streptomyces peucetius: 1,3,6,8-tetrahydroxynaphthalene synthase [Maharjan 2010, Ghimire 2008]; RppA [Maharjan 2010, Ghimire 2008]; THNS [Maharjan 2010, Ghimire 2008]; type III polyketide synthase [Maharjan 2010, Ghimire 2008]

Protein in Ectocarpus siliculosus: D8LJ35 [Meslet-Cladiere 2013]
Natural substrates and products in Ectocarpus siliculosus: malonyl-CoA -> 1,3,6,8-tetrahydroxynaphthalene + CoA + CO2 + H2O [Meslet-Cladiere 2013]
Substrates and products in Ectocarpus siliculosus: Acetyl-CoA -> ? [Meslet-Cladiere 2013]; lauroyl-CoA -> 1-(2,4,6-trihydroxyphenyl)-dodecan-1-one + 4-hydroxy-6-(2-oxotridecyl)-2H-pyran-2-one + CoA + CO2 + H2O [Meslet-Cladiere 2013]
Function in Ectocarpus siliculosus: metabolism (the enzyme catalyzes a major step in the biosynthetic pathway of phlorotannins (i.e., the synthesis of phloroglucinol monomers from malonyl-CoA)) [Meslet-Cladiere 2013]
Subunits in Ectocarpus siliculosus: dimer [Meslet-Cladiere 2013]
Crystal structure in Ectocarpus siliculosus: hanging drop vapor diffusion method, using 0.1 M Bicine, pH 8, and 18% (w/v) polyethylene glycol 6000, at 19°C [Meslet-Cladiere 2013]
Cloning in Ectocarpus siliculosus: expressed in Escherichia coli BL21 (DE3) codon Plus RIPL cells [Meslet-Cladiere 2013]
Purification in Ectocarpus siliculosus: Ni-nickel tetradentate column chromatography and Sephacryl-200 gel filtration [Meslet-Cladiere 2013]
Names used in Ectocarpus siliculosus: PhlD [Meslet-Cladiere 2013]; PKS III [Meslet-Cladiere 2013]; PKS1 [Meslet-Cladiere 2013]; type III polyketide synthase [Meslet-Cladiere 2013]

Protein in Colletotrichum lagenaria: studied in [Fujii 2000, Takano 1995]
Natural substrates and products in Colletotrichum lagenaria: malonyl-CoA -> 5 1,3,6,8-tetrahydroxynaphthalene + 5 CoA + 5 CO2 + H2O [Fujii 2000]; does not use acetyl-CoA as substrate [Fujii 2000]; 5 malonyl-CoA -> 1,3,6,8-tetrahydroxynaphthalene + 5 CoA + 5 CO2 + H2O [Takano 1995]
Function in Colletotrichum lagenaria: metabolism (the enzyme is involved in melanin biosynthesis) [Takano 1995]
Subunits in Colletotrichum lagenaria: x * 230000, SDS-PAGE [Fujii 2000]
Molecular weight in Colletotrichum lagenaria: 230000 Da (x * 230000, SDS-PAGE) [Fujii 2000]
Cloning in Colletotrichum lagenaria: expressed in Aspergillus oryzae [Fujii 2000]
Names used in Colletotrichum lagenaria: PKS1 [Fujii 2000, Takano 1995]

Protein in Streptomyces coelicolor A3 (2): studied in [Li 2007]
Natural substrates and products in Streptomyces coelicolor A3 (2): 5 malonyl-CoA -> 1,3,6,8-tetrahydroxynaphthalene + 5 CoA + 5 CO2 + H2O [Li 2007]
Substrates and products in Streptomyces coelicolor A3 (2): acetoacetyl-CoA + 2 malonyl-CoA -> 4-hydroxy-6-methyl-2-pyrone + CoA + CO2 + H2O [Li 2007]; acetyl-CoA + 2 malonyl-CoA -> ? + CoA + CO2 + H2O [Li 2007]; benzoyl-CoA + 2 malonyl-CoA -> 4-hydroxy-6-phenyl-2H-pyran-2-one + CoA + CO2 + H2O [Li 2007]; hexanoyl-CoA + 2 malonyl-CoA -> 4-hydroxy-6-pentyl-2H-pyran-2-one + CoA + CO2 + H2O [Li 2007]

Protein in Saccharopolyspora erythraea: studied in [Cortes 2002]
Natural substrates and products in Saccharopolyspora erythraea: malonyl-CoA -> 1,3,6,8-tetrahydroxynaphthalene + CoA + CO2 + H2O [Cortes 2002]
Cloning in Saccharopolyspora erythraea: expressed in Escherichia coli BL21 cells [Cortes 2002]
Names used in Saccharopolyspora erythraea: PKS [Cortes 2002]; RppA [Cortes 2002]; type III polyketide synthase [Cortes 2002]

Protein in Streptomyces peucetius ATCC 27952: studied in [Maharjan 2010]; rppA (B0FYK7) [Ghimire 2008]
Natural substrates and products in Streptomyces peucetius ATCC 27952: malonyl-CoA -> 1,3,6,8-tetrahydroxynaphthalene + CoA + CO2 + H2O [Maharjan 2010]; 5 malonyl-CoA -> 1,3,6,8-tetrahydroxynaphthalene + 5 CoA + 5 CO2 + H2O [Ghimire 2008]

Protein in Ectocarpus siliculosus Ec 32: D8LJ35 [Meslet-Cladiere 2013]
Natural substrates and products in Ectocarpus siliculosus Ec 32: malonyl-CoA -> 1,3,6,8-tetrahydroxynaphthalene + CoA + CO2 + H2O [Meslet-Cladiere 2013]
Substrates and products in Ectocarpus siliculosus Ec 32: Acetyl-CoA -> ? [Meslet-Cladiere 2013]; lauroyl-CoA -> 1-(2,4,6-trihydroxyphenyl)-dodecan-1-one + 4-hydroxy-6-(2-oxotridecyl)-2H-pyran-2-one + CoA + CO2 + H2O [Meslet-Cladiere 2013]

Protein in Sorangium cellulosum: studied in [Sone 2018]
Cloning in Sorangium cellulosum: heterologous expression of soceCHS1, bdsA, and bdsB from Sorangium cellulosum in Streptomyces coelicolor [Sone 2018]
Application in Sorangium cellulosum: synthesis (heterologous expression of soceCHS1, bdsA, and bdsB from Sorangium cellulosum in Streptomyces coelicolor causes secretion of 1,8-dihydroxynaphthalene, a key precursor of dihydroxynaphthalene melanin, from Sorangium cellulosum) [Sone 2018]
Names used in Sorangium cellulosum: SoceCHS1 [Sone 2018]

Protein in Streptomyces coelicolor A3(2): SCO1206 (Q9FCA7) [Izumikawa 2003]
Natural substrates and products in Streptomyces coelicolor A3(2): 5 malonyl-CoA -> 1,3,6,8-tetrahydroxynaphthalene + 5 CoA + 5 CO2 + H2O [Izumikawa 2003]

Protein in Saccharopolyspora erythraea E 8-7: studied in [Cortes 2002]
Natural substrates and products in Saccharopolyspora erythraea E 8-7: malonyl-CoA -> 1,3,6,8-tetrahydroxynaphthalene + CoA + CO2 + H2O [Cortes 2002]

References:
[Funa 2002a] Funa, N.; Ohnishi, Y.; Ebizuka, Y.; Horinouchi, S. Alteration of reaction and substrate specificity of a bacterial type III polyketide synthase by site-directed mutagenesis (2002), Biochem. J., 367, 781-789.
[Fujii 2000] Fujii, I.; Mori, Y.; Watanabe, A.; Kubo, Y.; Tsuji, G.; Ebizuka, Y. Enzymatic synthesis of 1,3,6,8-tetrahydroxynaphthalene solely from malonyl coenzyme A by a fungal iterative type I polyketide synthase PKS1 (2000), Biochemistry, 39, 8853-8858.
[Maharjan 2010] Maharjan, S.; Park, J.W.; Yoon, Y.J.; Lee, H.C.; Sohng, J.K. Metabolic engineering of Streptomyces venezuelae for malonyl-CoA biosynthesis to enhance heterologous production of polyketides (2010), Biotechnol. Lett., 32, 277-282.
[Funa 2002b] Funa, N.; Ohnishi, Y.; Ebizuka, Y.; Horinouchi, S. Properties and substrate specificity of RppA, a chalcone synthase-related polyketide synthase in Streptomyces griseus (2002), J. Biol. Chem., 277, 4628-4635.
[Austin 2004] Austin, M.B.; Izumikawa, M.; Bowman, M.E.; Udwary, D.W.; Ferrer, J.L.; Moore, B.S.; Noel, J.P. Crystal structure of a bacterial type III polyketide synthase and enzymatic control of reactive polyketide intermediates (2004), J. Biol. Chem., 279, 45162-45174.
[Li 2007] Li, S.; Grueschow, S.; Dordick, J.S.; Sherman, D.H. Molecular analysis of the role of tyrosine 224 in the active site of Streptomyces coelicolor RppA, a bacterial type III polyketide synthase (2007), J. Biol. Chem., 282, 12765-12772.
[Izumikawa 2003] Izumikawa, M.; Shipley, P.R.; Hopke, J.N.; OHare, T.; Xiang, L.; Noel, J.P.; Moore, B.S. Expression and characterization of the type III polyketide synthase 1,3,6,8-tetrahydroxynaphthalene synthase from Streptomyces coelicolor A3(2) (2003), J. Ind. Microbiol. Biotechnol., 30, 510-515.
[Ghimire 2008] Ghimire, G.P.; Oh, T.J.; Liou, K.; Sohng, J.K. Identification of a cryptic type III polyketide synthase (1,3,6,8-tetrahydroxynaphthalene synthase) from Streptomyces peucetius ATCC 27952 (2008), Mol. Cells, 26, 362-367.
[Takano 1995] Takano, Y.; Kubo, Y.; Shimizu, K.; Mise, K.; Okuno, T.; Furusawa, I. Structural analysis of PKS1, a polyketide synthase gene involved in melanin biosynthesis in Colletotrichum lagenarium (1995), Mol. Gen. Genet., 249, 162-167.
[Cortes 2002] Cortes, J.; Velasco, J.; Foster, G.; Blackaby, A.P.; Rudd, B.A.; Wilkinson, B. Identification and cloning of a type III polyketide synthase required for diffusible pigment biosynthesis in Saccharopolyspora erythraea (2002), Mol. Microbiol., 44, 1213-1224.
[Meslet-Cladiere 2013] Meslet-Cladiere, L.; Delage, L.; Leroux, C.J.; Goulitquer, S.; Leblanc, C.; Creis, E.; Gall, E.A.; Stiger-Pouvreau, V.; Czjzek, M.; Potin, P. Structure/function analysis of a type III polyketide synthase in the brown alga Ectocarpus siliculosus reveals a biochemical pathway in phlorotannin monomer biosynthesis (2013), Plant Cell, 25, 3089-3103.
[Sone 2018] Sone, Y.; Nakamura, S.; Sasaki, M.; Hasebe, F.; Kim, S.; Funa, N. Identification and characterization of bacterial enzymes catalyzing the synthesis of 1,8-dihydroxynaphthalene, a key precursor of dihydroxynaphthalene melanin, from Sorangium cellulosum (2018), Appl. Environ. Microbiol., 84, e00258-18 .